(R)-benzodiazepine dione (cpd35919) in ModelSEED biochemistry

formula C18H15N3O2, charge 0, mass 305.335; SMILES O=C1N[C@H](Cc2c[nH]c3ccccc23)C(=O)Nc2ccccc21; InChIKey AQDZAHJUWYRHGM-MRXNPFEDSA-N

Synonyms: (R)-benzodiazepinedione

MetaCyc CPD-16899

Formed in:
- 2 ATP + L-Tryptophan + Anthranilate => 2 ADP + 2 Phosphate + H+ + (R)-benzodiazepine dione (rxn44014)
- L-Tryptophan + anthraniloyl-[AnaPS NRPS] <=> H2O + (R)-benzodiazepine dione + an [aryl-carrier-protein] domain within AnaPS NRPS (rxn58120)
- ATP + L-Tryptophan + Anthranilate => H2O + PPi + AMP + (R)-benzodiazepine dione (rxn58839)
Consumed in:
- DMAPP + (R)-benzodiazepine dione => PPi + aszonalenin (rxn42149)